YNCL0051C (SGD:S000006608)
GO-CAM causal activity model. Organism: Saccharomyces cerevisiae S288C.

Annotated activities:
- YNCL0051C acts in translational elongation [PMID 9023104]
- YNCL0051C has triplet codon-amino acid adaptor activity [PMID 9023104]
Other statements:
- YNCL0051C (located in cytosol) [PMID 9023104]